WNT signaling in adult ovarian folliculogenesis
The role of WNT signaling in adult ovarian folliculogenesis. J. A. Hernandez Gifford. Reproduction. ;150(4):R137-R148. PMC4560668, F2

(I) FSH regulates induction of several WNT ligands, any of which may contribute to negative feedback regulation. Recent data provide evidence that FSH regulates transduction of a WNT signal which in turn upregulates Axin2 and FSH target genes via the β-catenin /TCF pathway. (II) Axin2 induction may subsequently exert an inhibitory effect on β-catenin to effectively shut down β-catenin/TCF gene transcription. Alternative negative modulators including FOXO1/3A and Chibby can prevent β-catenin transcriptional activity by binding it in the nucleus. (III) FSH binding to the G-protein coupled FSH receptor stimulates adenylyl cyclase and promotes cAMP dependent PKA activity. This active kinase phosphorylates CREB to regulate expression of PKA target genes in granulosa cells. (IV) PKA also enhances the activity of PI3K leading to AKT phosphorylation. AKT phosphorylates FOXO leading to its export from the nucleus and releasing its inhibition on transcriptional activity of genes regulating granulosa cell proliferation and steroid production. Additionally, FOXO may bind to β-catenin in the nucleus to repress its transcriptional activity. This negative regulation could work to ensure that β-catenin remains controlled and its target genes are not overexpressed. (V) In addition, PKA regulates stability and activity of β-catenin by phosphorylation on Ser552 and Ser675 in granulosa cells providing a new layer of complexity to the intracellular mechanisms regulating follicle development.

Text mining of the figure suggests these Homo sapiens genes: APC, CTNNB1, AXIN2
